MNXR156543: Lipopolysaccharide with a short O-antigen consisting of 15 repeat units group O:52 export

Reaction: Periplasmic lipopolysaccharide group O:52 with a short O antigen polysaccharide [side 1] = Periplasmic lipopolysaccharide group O:52 with a short O antigen polysaccharide [side 2]
Mass and charge balanced. Transport between compartments.
Compounds:
- Periplasmic lipopolysaccharide group O:52 with a short O antigen polysaccharide (MNXM1092157; biggM:LPS52_ST)

The same reaction in each source database:
- BiGG EX_LPS52_ST_e (Lipopolysaccharide with a short O-antigen consisting of 15 repeat units group O:52 export): Periplasmic lipopolysaccharide group O:52 with a short O antigen polysaccharide [model boundary] = Periplasmic lipopolysaccharide group O:52 with a short O antigen polysaccharide [extracellular]
- BiGG LPS52TST (Lipopolysaccharide with a short O-antigen consisting of 15 repeat units group O:52 lpt translocase via ATP binding cassette): Periplasmic lipopolysaccharide group O:52 with a short O antigen polysaccharide [extracellular] = Periplasmic lipopolysaccharide group O:52 with a short O antigen polysaccharide [periplasm]
